Chang2011_MetabolicNetworkReconstruction_ChlamydomonasReinhardtii (BioModels MODEL1106200000): Porphyrin and chlorophyll metabolism
Organism: Chlamydomonas reinhardtii
53 reactions and 49 genes.

reaction | equation | compartment | EC | gene rule | PMID
chlorophyllase | Chlorophyll a + H2O → Chlorophyllide a + Phytol | chloroplast | 3.1.1.14 | CRv4_Au5.s12.g2774.t1 or CRv4_Au5.s3.g10133.t2 | -
chlorophyllide a demetalase | Chlorophyllide a ⇌ Magnesium + Pheophorbide a | chloroplast | - | - | -
Mg-protoporphyrin IX magnesium-lyase | ATP + H2O + Magnesium + Protoporphyrin IX → ADP + H+ + Magnesium protoporphyrin IX + Phosphate | chloroplast | 6.6.1.1 | (CRv4_Au5.s5.g12185.t1 and CRv4_Au5.s7.g13946.t1 and CRv4_Au5.s6.g13522.t1) or (CRv4_Au5.s5.g12185.t1 and CRv4_Au5.s7.g13946.t1 and CRv4_Au5.s12.g3289.t1) | -
S-adenosyl-L-methionine:Mg-protoporphyrin IX methyltransferase | S-Adenosyl-L-methionine + Magnesium protoporphyrin IX ⇌ S-Adenosyl-L-homocysteine + H+ + Magnesium protoporphyrin IX monomethyl ester | chloroplast | - | CRv4_Au5.s12.g3044.t1 | -
Mg-protoporphyrin IX monomethyl ester (oxidative) cyclase I | H+ + Magnesium protoporphyrin IX monomethyl ester + Nicotinamide adenine dinucleotide phosphate - reduced + O2 → H2O + 13(1)-Hydroxy-magnesium-protoporphyrin IX 13-monomethyl ester + Nicotinamide adenine dinucleotide phosphate | chloroplast | - | CRv4_Au5.s12.g3275.t1 or CRv4_Au5.s7.g14355.t1 | -
Mg-protoporphyrin IX monomethyl ester (oxidative) cyclase II | 2 H+ + 13(1)-Hydroxy-magnesium-protoporphyrin IX 13-monomethyl ester + Nicotinamide adenine dinucleotide phosphate - reduced + O2 → 2 H2O + Nicotinamide adenine dinucleotide phosphate + 13(1)-Oxo-magnesium-protoporphyrin IX 13-monomethyl ester | chloroplast | 1.14.13.81 | CRv4_Au5.s12.g3275.t1 or CRv4_Au5.s7.g14355.t1 | -
Mg-protoporphyrin IX monomethyl ester (oxidative) cyclase III | Nicotinamide adenine dinucleotide phosphate - reduced + O2 + 13(1)-Oxo-magnesium-protoporphyrin IX 13-monomethyl ester → Divinylprotochlorophyllide a + 2 H2O + Nicotinamide adenine dinucleotide phosphate | chloroplast | - | CRv4_Au5.s12.g3275.t1 or CRv4_Au5.s7.g14355.t1 | -
divinylprotochlorophyllide oxidoreductase (light-dependent, 450 nm) | Divinylprotochlorophyllide a + H+ + Nicotinamide adenine dinucleotide phosphate - reduced + photon (417 to 472 nm, indigo/blue) → Divinyl chlorophyllide a + Nicotinamide adenine dinucleotide phosphate | chloroplast | - | CRv4_Au5.s1.g1279.t1 | -
divinyl chlorophyllide vinyl-reductase | Divinyl chlorophyllide a + H+ + Nicotinamide adenine dinucleotide phosphate - reduced ⇌ Chlorophyllide a + Nicotinamide adenine dinucleotide phosphate | chloroplast | 1.3.1.75 | CRv4_Au5.s1.g1823.t1 | -
chlorophyllide a oxidase | Chlorophyllide a + O2 ⇌ Chlorophyllide b + H2O | chloroplast | - | CRv4_Au5.s1.g1834.t1 | -
divinylprotochlorophyllide oxidoreductase (light-dependent, 648 nm) | Divinylprotochlorophyllide a + H+ + Nicotinamide adenine dinucleotide phosphate - reduced + photon (608 to 666 nm, orange/red) → Divinyl chlorophyllide a + Nicotinamide adenine dinucleotide phosphate | chloroplast | - | CRv4_Au5.s1.g1279.t1 | -
divinylprotochlorophyllide vinyl-reductase | Divinylprotochlorophyllide a + H+ + Nicotinamide adenine dinucleotide phosphate - reduced ⇌ Nicotinamide adenine dinucleotide phosphate + Protochlorophyllide a | chloroplast | - | CRv4_Au5.s1.g1823.t1 | -
protochlorophyllide oxidoreductase (light-dependent, 450 nm) | H+ + Nicotinamide adenine dinucleotide phosphate - reduced + Protochlorophyllide a + photon (417 to 472 nm, indigo/blue) → Chlorophyllide a + Nicotinamide adenine dinucleotide phosphate | chloroplast | - | CRv4_Au5.s1.g1279.t1 | -
protochlorophyllide oxidoreductase (light-dependent, 648 nm) | H+ + Nicotinamide adenine dinucleotide phosphate - reduced + Protochlorophyllide a + photon (608 to 666 nm, orange/red) → Chlorophyllide a + Nicotinamide adenine dinucleotide phosphate | chloroplast | - | CRv4_Au5.s1.g1279.t1 | -
protochlorophyllide reductase (light-independent) | ATP + H+ + H2O + Protochlorophyllide a → ADP + Chlorophyllide a + Phosphate | chloroplast | - | CRv4_Au5.s3.g11023.t1 | -
pheophorbide demethoxycarbonylase | 3 H+ + Pheophorbide a ⇌ methyl formate + Pyropheophorbide a | chloroplast | - | - | -
chlorophyll a synthase (geranylgeranyl) | Chlorophyllide a + Geranylgeranyl diphosphate → geranylgeranyl-Chlorophyllide a + H+ + Diphosphate | thylakoid Lumen | 2.5.1, 2.5.1.62 | CRv4_Au5.s6.g13292.t1 | -
geranylgeranyl-chlorophyllide a reductase | geranylgeranyl-Chlorophyllide a + 3 H+ + 3 Nicotinamide adenine dinucleotide phosphate - reduced → Chlorophyll a + 3 Nicotinamide adenine dinucleotide phosphate | thylakoid Lumen | 1.3.1.83 | CRv4_Au5.s1.g1986.t1 | -
chlorophyll a demetalase | Chlorophyll a + H+ ⇌ Magnesium + Pheophytin a | thylakoid Lumen | - | CRv4_Au5.s11.g2578.t1 | -
chlorophyll a epimerase | Chlorophyll a ⇌ Chlorophyll a' | thylakoid Lumen | - | CRv4_Au5.s10.g58.t1 and CRv4_Au5.s12.g2807.t1 and CRv4_Au5.s12.g4281.t1 and CRv4_Au5.s17.g7529.t1 and CRv4_Au5.s2.g8453.t1 and CRv4_Au5.s3.g10453.t1 and CRv4_Au5.s9.g15717.t1 and CRv4_Au5.s56.g12344.t1 | -
chlorophyll a synthase (phytyl) | Chlorophyllide a + Phytyl diphosphate → Chlorophyll a + H+ + Diphosphate | thylakoid Lumen | 2.5.1.62 | CRv4_Au5.s6.g13292.t1 | -
chlorophyll b synthase (geranylgeranyl) | Chlorophyllide b + Geranylgeranyl diphosphate → geranylgeranyl-Chlorophyllide b + H+ + Diphosphate | thylakoid Lumen | - | CRv4_Au5.s6.g13292.t1 | -
geranylgeranyl-chlorophyllide b reductase | geranylgeranyl-Chlorophyllide b + 3 H+ + 3 Nicotinamide adenine dinucleotide phosphate - reduced → Chlorophyll b + 3 Nicotinamide adenine dinucleotide phosphate | thylakoid Lumen | - | CRv4_Au5.s1.g1986.t1 | -
chlorophyll b synthase (phytyl) | Chlorophyllide b + Phytyl diphosphate → Chlorophyll b + H+ + Diphosphate | thylakoid Lumen | 2.5.1.62 | CRv4_Au5.s6.g13292.t1 | -
heme c ligase (mitochondria) | Apocytochrome c + Protoheme ⇌ Cytochrome c | mitochondria | 4.4.1.17 | CRv4_Au5.s12.g3580.t1 or CRv4_Au5.s16.g6853.t1 | -
heme o synthase (mitochondria) | trans,trans-Farnesyl diphosphate + H2O + Protoheme → H+ + Heme O + Diphosphate | mitochondria | 2.5.1.- | CRv4_Au5.s12.g3398.t1 | -
heme a synthase (mitochondria) | H2O + Heme O → 5 H+ + Heme A | mitochondria | 1.3 | CRv4_Au5.s2.g8457.t1 | -
apoferritin Fe3-loading reaction (spontaneous) | Apoferritin + Fe3+ → Transferrin[Fe(III)]2 | chloroplast | - | CRv4_Au5.s13.g4555.t1 and CRv4_Au5.s9.g15232.t1 | -
transferrin[Fe(II)]2:NAD+ oxidoreductase | H+ + Nicotinamide adenine dinucleotide - reduced + Transferrin[Fe(III)]2 ⇌ Nicotinamide adenine dinucleotide + Transferrin[Fe(II)]2 | chloroplast | 1.16.1.2 | CRv4_Au5.s4.g11825.t1 | -
release of Fe(II) from transferrin | Transferrin[Fe(II)]2 → Apotransferrin + Fe2+ | chloroplast | - | CRv4_Au5.s13.g4555.t1 and CRv4_Au5.s9.g15232.t1 | -
ferrochelatase | Fe2+ + Protoporphyrin IX → Protoheme | chloroplast | 4.99.1.1 | CRv4_Au5.s7.g14232.t1 | -
heme c ligase (chloroplast) | Apocytochrome c + Protoheme ⇌ Cytochrome c | chloroplast | 4.4.1.17 | CRv4_Au5.s12.g3580.t1 or CRv4_Au5.s16.g6853.t1 | -
heme oxygenase | 3 H+ + 3 Nicotinamide adenine dinucleotide phosphate - reduced + 3 O2 + Protoheme → Biliverdin + Carbon monoxide + Fe2+ + 3 H2O + 3 Nicotinamide adenine dinucleotide phosphate | chloroplast | 1.14.99.3 | CRv4_Au5.s22.g9817.t1 | -
biliverdin reductase (nad(p)h) | Biliverdin + H+ + Nicotinamide adenine dinucleotide phosphate - reduced → Bilirubin + Nicotinamide adenine dinucleotide phosphate | chloroplast | 1.3.1.24 | CRv4_Au5.s6.g13409.t1 | -
ferroxidase | 4 Fe2+ + 4 H+ + O2 → 4 Fe3+ + 2 H2O | chloroplast | 1.16.3.1 | CRv4_Au5.s12.g3688.t1 or CRv4_Au5.s9.g15337.t1 | -
sirohydrochlorin ferrochelatase | Fe2+ + Sirohydrochlorin → Siroheme | chloroplast | 4.99.1.4 | CRv4_Au5.s4.g11555.t1 | -
coproporphyrinogen I oxidase | Coproporphyrinogen I + Nicotinamide adenine dinucleotide phosphate ⇌ Coproporphyrin I + 5 H+ + Nicotinamide adenine dinucleotide phosphate - reduced | chloroplast | - | - | -
coproporphyrinogen III oxidase | Coproporphyrinogen III + 6 Nicotinamide adenine dinucleotide phosphate ⇌ Coproporphyrin III + 6 Nicotinamide adenine dinucleotide phosphate - reduced | chloroplast | - | - | -
coproporphyrinogen III oxidase (O2 required) | Coproporphyrinogen III + 2 H+ + 2 O2 → 2 CO2 + 2 Hydrogen peroxide + Protoporphyrinogen IX | chloroplast | 1.3.3.3 | CRv4_Au5.s2.g8511.t1 or CRv4_Au5.s2.g8651.t1 | -
protoporphyrinogen IX oxidase | 3 O2 + Protoporphyrinogen IX → 3 Hydrogen peroxide + Protoporphyrin IX | chloroplast | 1.3.3.4 | CRv4_Au5.s9.g15398.t1 | -
glutamate-1-semialdehyde aminotransferase | L-Glutamate 1-semialdehyde ⇌ 5-Amino-4-oxopentanoate + H+ | chloroplast | 5.4.3.8 | CRv4_Au5.s3.g10316.t1 | -
porphobilinogen synthase | 2 5-Amino-4-oxopentanoate + H+ → 2 H2O + Porphobilinogen | chloroplast | 4.2.1.24 | CRv4_Au5.s2.g8620.t1 | -
porphobilinogen deaminase | H2O + 4 Porphobilinogen ⇌ Hydroxymethylbilane + 4 Ammonium | chloroplast | 2.5.1.61, 4.3.1.8 | CRv4_Au5.s16.g6337.t1 | -
uroporphyrinogen I synthase | Hydroxymethylbilane → H2O + Uroporphyrinogen I | chloroplast | - | - | -
uroporphyrinogen I reductase | Nicotinamide adenine dinucleotide phosphate - reduced + Uroporphyrinogen I ⇌ 7 H+ + Nicotinamide adenine dinucleotide phosphate + Uroporphyrin I | chloroplast | - | - | -
uroporphyrinogen decarboxylase (uroporphyrinogen I) | 4 H+ + Uroporphyrinogen I → 4 CO2 + Coproporphyrinogen I | chloroplast | 4.1.1.37 | CRv4_Au5.s11.g2426.t1 or CRv4_Au5.s2.g8280.t1 or CRv4_Au5.s2.g8330.t1 | -
uroporphyrinogen III synthase | Hydroxymethylbilane → H2O + Uroporphyrinogen III | chloroplast | 4.2.1.75 | CRv4_Au5.s9.g15658.t1 | -
uroporphyrinogen methyltransferase | 2 S-Adenosyl-L-methionine + Uroporphyrinogen III → 2 S-Adenosyl-L-homocysteine + dihydrosirohydrochlorin + 2 H+ | chloroplast | 2.1.1.107 | CRv4_Au5.s2.g9456.t1 | -
precorrin 2 dehydrogenase | dihydrosirohydrochlorin + H+ + Nicotinamide adenine dinucleotide phosphate ⇌ Nicotinamide adenine dinucleotide phosphate - reduced + Sirohydrochlorin | chloroplast | - | - | -
uroporphyrinogen III oxidase | Nicotinamide adenine dinucleotide phosphate + Uroporphyrinogen III ⇌ 5 H+ + Nicotinamide adenine dinucleotide phosphate - reduced + Uroporphyrin III | chloroplast | - | - | -
uroporphyrinogen decarboxylase (uroporphyrinogen III) | 4 H+ + Uroporphyrinogen III → 4 CO2 + Coproporphyrinogen III | chloroplast | 4.1.1.37 | CRv4_Au5.s11.g2426.t1 or CRv4_Au5.s2.g8280.t1 or CRv4_Au5.s2.g8330.t1 | -
glutamyl-tRNA reductase | L-Glutamyl-tRNA(Glu) + H+ + Nicotinamide adenine dinucleotide phosphate - reduced → L-Glutamate 1-semialdehyde + Nicotinamide adenine dinucleotide phosphate + tRNA(Glu) | chloroplast | 1.2.1.70 | CRv4_Au5.s7.g14278.t1 | -
glutamyl-tRNA synthetase | ATP + L-Glutamate + tRNA(Glu) → AMP + L-Glutamyl-tRNA(Glu) + Diphosphate | chloroplast | 6.1.1, 6.1.1.17, 6.1.1.24 | - | -